Slirp (MGI:MGI:1916394)
Organism: Mus musculus
Type: Gene Ontology causal activity model

Annotated activities:
- Slirp acts causally upstream of or within single fertilization [mutant phenotype: PMID 23976951]
- Slirp acts causally upstream of or within spermatid development [mutant phenotype: PMID 23976951]
- Slirp acts causally upstream of or within flagellated sperm motility [mutant phenotype: PMID 23976951]
- Slirp acts causally upstream of or within negative regulation of mitochondrial RNA catabolic process [genetic interaction: PMID 22045337]
- Slirp acts causally upstream of or within mitochondrion organization [mutant phenotype: PMID 23976951]
Other statements:
- Slirp (located in acrosomal vesicle) [direct assay: PMID 23976951]
- Slirp (located in cytoplasm) [direct assay: PMID 23976951]
- Slirp (located in mitochondrion) [high throughput direct assay: PMID 18614015]
- Slirp (located in perinuclear region of cytoplasm) [direct assay: PMID 23976951]
- Slirp (located in sperm flagellum) [direct assay: PMID 23976951]
- Slirp (part of ribonucleoprotein complex (part of liver)) [direct assay: PMID 22045337]